Relations of Homo sapiens CPS1 in KEGG, through Pathway Commons
These relations were computed from reaction records, so a cited paper may support only one of the underlying steps.

CPS1 catalyses a step that follows the step catalysed by GMPR; GMPR2; KYAT3 [PMID 6249820, 7248316].